EC 3.2.1.155: xyloglucan-specific exo-beta-1,4-glucanase (BRENDA)
Reaction: Hydrolysis of (1->4)-D-glucosidic linkages in xyloglucans so as to successively remove oligosaccharides from the chain end.
Class: Hydrolases > Glycosylases > Glycosidases, i.e. enzymes that hydrolyse O- and S-glycosyl compounds
Synonyms: Cel74A, XEG74, XG, xyloglucanase, xyloglucanase Xgh74A

Grishutin, S.G.; Gusakov, A.V.; Markov, A.V.; Ustinov, B.B.; Semenova, M.V.; Sinitsyn, A.P. Specific xyloglucanases as a new class of polysaccharide-degrading enzymes (2004), Biochim. Biophys. Acta, 1674, 268-281.
Organisms: Aspergillus japonicus, Chrysosporium lucknowense, Trichoderma reesei
Protein: cel74a (Q7Z9M8) (cel74a (Q7Z9M8): Cel74A; gene cel74, several enzyme forms) [Trichoderma reesei]
Reaction and mechanism: Hydrolysis of (1->4)-D-glucosidic linkages in xyloglucans so as to successively remove oligosaccharides from the chain end. (endo-type reaction mode, overview) [Aspergillus japonicus]; Hydrolysis of (1->4)-D-glucosidic linkages in xyloglucans so as to successively remove oligosaccharides from the chain end. (exo-type reaction mode, overview) [Chrysosporium lucknowense, Trichoderma reesei]
Natural substrates and products: xyloglucan + H2O -> xyloglucan oligosaccharides [Aspergillus japonicus, Chrysosporium lucknowense, Trichoderma reesei]
Substrates and products: 4-nitrophenyl xyloglucan derivatives + H2O -> oligosaccharides (artificial substrate) [Trichoderma reesei]; beta-glucan + H2O -> beta-glucan oligosaccharides (8% of the activity with xyloglucan) [Chrysosporium lucknowense, Trichoderma reesei]; carboxymethyl cellulose + H2O -> carboxymethyl cellulose oligosaccharides (5% of the activity with xyloglucan) [Chrysosporium lucknowense]; carboxymethyl cellulose + H2O -> carboxymethyl cellulose oligosaccharides (6% of the activity with xyloglucan) [Trichoderma reesei]; carboxymethylcellulose + H2O -> carboxymethyl cellulose oligosaccharides [Trichoderma reesei]; substrate specificity, carboxymethylcellulose and barley beta-glucan are poor or no substrates [Aspergillus japonicus, Chrysosporium lucknowense, Trichoderma reesei]; tamarind xyloglucan + H2O -> oligosaccharides (highly specific for, exo-type reaction; product: with end products XXXG, XXLG/XLXG, and XLLG) [Trichoderma reesei]; tamarind xyloglucan + H2O -> oligosacchrides (highly specific for, endo-type reaction; product: with end products XXXG, XXLG/XLXG, and XLLG) [Aspergillus japonicus]; tamarind xyloglucan + H2O -> oligosacchrides (highly specific for, exo-type reaction; product: with end products XXXG, XXLG/XLXG, and XLLG) [Chrysosporium lucknowense]; xyloglucan + H2O -> xyloglucan oligosaccharides (product: XXXG, XXLG and XLLG oligosaccharides) [Trichoderma reesei]; xyloglucan + H2O -> xyloglucan oligosaccharides (the enzyme is a true endo-glucanase when it acts on linear substrates without bulky substituents in the polymer backbone. When the enzyme acts on polymeric substrate with bulky side chains, its mode of action is switched to exo-like; product: XXXG, XXLG and XLLG oligosaccharides) [Chrysosporium lucknowense]
KM: KM-value for xyloglucan is 0.3 mg/ml, KM-value for beta-glucan is 8 mg/ml, KM-value for carboxymethylcellulose is above 51 mg/mL [Trichoderma reesei]; KM-value for xyloglucan is 0.31 mg/ml, KM-value for beta-glucan is 18 mg/ml, KM-value for carboxymethylcellulose is above 50 mg/mL [Chrysosporium lucknowense]
kcat: 12 s-1 for beta-Glucan [Trichoderma reesei]; 30 s-1 for beta-Glucan [Chrysosporium lucknowense]; 46 s-1 for carboxymethylcellulose [Trichoderma reesei]; 55 s-1 for xyloglucan [Trichoderma reesei]; 99 s-1 for xyloglucan [Chrysosporium lucknowense]
Source tissue: commercial preparation [Chrysosporium lucknowense, Trichoderma reesei]
Post-translational modification: glycoprotein (2 putative N-glycosylation sites in Cel74A) [Trichoderma reesei]; glycoprotein (enzyme contains two putative N-glycosylation sites. There may be different forms of the enzyme resulting from O-glycosylation) [Trichoderma reesei]; Cel74A contains a signal peptide [Trichoderma reesei]
Subunits: x * 78000, SDS-PAGE [Chrysosporium lucknowense]; x * 32000, SDS-PAGE [Aspergillus japonicus]; x * 75000-105000, several enzyme forms, SDS-PAGE [Trichoderma reesei]; x * 75000-105000, isoelectrofocusing, there may be different forms of the enzyme resulting from O-glycosylation, SDS-PAGE [Trichoderma reesei]; peptide fingerprinting [Trichoderma reesei]
Molecular weight: 32000 Da (x * 32000, SDS-PAGE) [Aspergillus japonicus]; 78000 Da (x * 78000, SDS-PAGE) [Chrysosporium lucknowense]
pH optimum: 5-6 [Aspergillus japonicus, Chrysosporium lucknowense, Trichoderma reesei]; 5.3 [Trichoderma reesei]; 6 [Chrysosporium lucknowense]
pH range: 3.3-6.9 (more than 50% of maximal activity in the pH-range 4.5-7.2) [Trichoderma reesei]; 4.5-7.2 (more than 50% of maximal activity in the pH-range 4.5-7.2) [Chrysosporium lucknowense]
Temperature optimum: 40 °C (assay at) [Trichoderma reesei]
pI: 2.8 (isoelectric focusing) [Aspergillus japonicus]; 3.8 (isoelectric focusing) [Chrysosporium lucknowense]; 3.8 (isoelectrofocusing) [Chrysosporium lucknowense]; 4.1-4.3 (isoelectric focusing, several enzyme forms) [Trichoderma reesei]; 4.1-4.3 (isoelectrofocusing, there may be different forms of the enzyme resulting from O-glycosylation) [Trichoderma reesei]
pH stability: 5 (40°C, stable for at least 24 h) [Chrysosporium lucknowense, Trichoderma reesei]
Thermal stability: 40 °C (pH 5.0, stable for at least 24 h) [Aspergillus japonicus, Chrysosporium lucknowense, Trichoderma reesei]; 50 °C (half-life: 24 h) [Chrysosporium lucknowense, Trichoderma reesei]; 50 °C (pH 5.0, half-life below 24 h) [Aspergillus japonicus, Chrysosporium lucknowense, Trichoderma reesei]; 60 °C (half-life: 15 min) [Trichoderma reesei]; 60 °C (half-life: 18 min) [Chrysosporium lucknowense]; 60 °C (pH 5.0, half-life 15 min) [Trichoderma reesei]; 60 °C (pH 5.0, half-life 18 min) [Chrysosporium lucknowense]; 60 °C (pH 5.0, half-life 28 h) [Aspergillus japonicus]
Purification: by ion exchange chromatography, to homogeneity [Aspergillus japonicus]; further purification of the commercial preparation, by ion exchange chromatography, to homogeneity [Chrysosporium lucknowense, Trichoderma reesei]
Names used: Cel74A [Trichoderma reesei]; XG [Aspergillus japonicus, Chrysosporium lucknowense, Trichoderma reesei]; xyloglucanase [Aspergillus japonicus, Chrysosporium lucknowense, Trichoderma reesei]

Yaoi, K.; Nakai, T.; Kameda, Y.; Hiyoshi, A.; Mitsuishi, Y. Cloning and characterization of two xyloglucanases from Paenibacillus sp. strain KM21 (2005), Appl. Environ. Microbiol., 71, 7670-7678.
Organisms: Paenibacillus sp., Paenibacillus sp. KM21
Protein: xeg74 (Q3MUH7) [Paenibacillus sp., Paenibacillus sp. KM21]
Substrates and products: no activity towards Avicel, carboxymethylcellulose, barley beta-1,3/1,4-glucan or xylan [Paenibacillus sp., Paenibacillus sp. KM21]; XXXGXXXG + H2O -> XXX + XXXG + GXXXG [Paenibacillus sp.]; xyloglucan + H2O -> xyloglucan oligosaccharides (XEG74 has dual endo-mode and exo-mode activities) [Paenibacillus sp., Paenibacillus sp. KM21]
KM: KM-value for xyloglucan is 1.2 mg/ml [Paenibacillus sp.]
kcat: 3 s-1 for xyloglucan [Paenibacillus sp.]; 77.6 s-1 for xyloglucan [Paenibacillus sp.]
Subunits: x * 105000, SDS-PAGE [Paenibacillus sp.]
Molecular weight: 105000 Da (x * 105000, SDS-PAGE) [Paenibacillus sp.]
pH optimum: 6-6.5 [Paenibacillus sp.]
Temperature optimum: 60-70 °C [Paenibacillus sp.]
pH stability: 5-7.5 (stable) [Paenibacillus sp.]
Thermal stability: 55 °C (stable up to) [Paenibacillus sp.]
Cloning: expression in Escherichia coli [Paenibacillus sp.]
Purification: recombinant [Paenibacillus sp.]
Names used: XEG74 [Paenibacillus sp.]

Zverlov, V.V.; Schantz, N.; Schmitt-Kopplin, P.; Schwarz, W.H. Two new major subunits in the cellulosome of Clostridium thermocellum: xyloglucanase Xgh74A and endoxylanase Xyn10D (2005), Microbiology, 151, 3395-3401.
Organisms: Acetivibrio thermocellus
Protein: xghA (Q70DK5)
Natural substrates and products: xyloglucan + H2O -> ? (Xgh74 contributes to the in vivo degradation of the hemicellulose xyloglucan and xylan by the cellulosome of Clostridium thermocellum)
Substrates and products: beta-glucan + H2O -> beta-glucan oligosaccharides (8% of the activity with xyloglucan); carboxymethyl cellulose + H2O -> carboxymethyl cellulose oligosaccharides (5% of the activity with xyloglucan); low activity on carboxymethyl cellulose and on glucuronoxylan. Lack of activity on amorphous cellulose; xyloglucan + H2O -> xyloglucan oligosaccharides (the enzyme is a true endo-glucanase when it acts on linear substrates without bulky substituents in the polymer backbone. When the enzyme acts on polymeric substrate with bulky side chains, its mode of action is switched to exo-like; product: XXXG, XXLG and XLLG oligosaccharides); xyloglucan + H2O -> cellotetraose (tamarind xyloglucan. Xgh74A hydrolyzes every fourth beta-1,4-glucan bond in the xyloglucan backbone, thus producing decorated cellotetraose units)
Localisation: cellulosome
Molecular weight: 81800 Da
pH optimum: 6.4 (hydrolysis of tamarid xyloglucan); 6.4 (hydrolysis of tamarind seed xyloglucan)
pH range: 5.7-7.8 (50% of maximal activity at pH 5.7 and at pH 7.8); 5.7-7.8 (more than 50% of maximal activity in the pH-range 5.7-7.8, hydrolysis of tamarind seed xyloglucan)
Temperature optimum: 75 °C; 75 °C (hydrolysis of tamarind seed xyloglucan)
Thermal stability: 75 °C (stable up to)
Purification: recombinant
Names used: xyloglucanase Xgh74A

He, J.; Wu, A.; Chen, D.; Yu, B.; Mao, X.; Zheng, P.; Yu, J.; Tian, G. Cost-effective lignocellulolytic enzyme production by Trichoderma reesei on a cane molasses medium (2014), Biotechnol. Biofuels, 7, 43.
Organisms: Trichoderma reesei, Trichoderma reesei QM6a
Protein: cel74a (Q7Z9M8) [Trichoderma reesei, Trichoderma reesei QM6a]
Application: synthesis (both the cane molasses medium and lactose-based conventional medium can serve as excellent growth media for Trichoderma reesei. The most abundant cellulolytic enzymes identified in both media are cellobiohydrolases (Cel7A/Cel6A) and endoglucanases (Cel7A/Cel5A) and are more abundant in CMM. Both media can serve as an inducer of xylanolytic enzymes. The main xylanases (XYNI/XYNIV) and xyloglucanase (Cel74A) are found at higher concentrations in the the cane molasses medium than lactose-based conventional medium) [Trichoderma reesei]
Names used: Cel74A [Trichoderma reesei]